MNXR189988: CMP-N-acetylneuraminate:D-galactosyl-N-acetyl-D-galactosaminyl-(N-acetylneuraminyl)-D-galactosyl-D-glucosylceramide N-acetylneuraminyltransferase

Reaction: CMP (MNXM1103302) + N-Acetylneuraminyl-D-galactosyl-N-acetyl-D-galactosaminyl-(N-acetylneuraminyl)-D-galactosyl-D-glucosylceramide (MNXM1104026) = CMP-N-acetyl-beta-neuraminate (MNXM1103953) + D-Galactosyl-N-acetyl-D-galactosaminyl-(N-acetylneuraminyl)-D-galactosyl-D-glucosylceramide (MNXM1105923)
Not balanced or not checked.
Compounds:
- CMP (MNXM1103302; chebi:60377), C9H12N3O8P, charge -2, SMILES NC1=NC(=O)N([C@@H]2O[C@H](COP(=O)([O-])[O-])[C@@H](O)[C@H]2O)C=C1
- N-Acetylneuraminyl-D-galactosyl-N-acetyl-D-galactosaminyl-(N-acetylneuraminyl)-D-galactosyl-D-glucosylceramide (MNXM1104026; keggC:C04927), C67H113N4O39*, charge 0, SMILES [*]C(=O)N[C@@H](CO[C@@H]1O[C@H](CO)[C@@H](O[C@@H]2O[C@H](CO)[C@H](O[C@@H]3O[C@H](CO)[C@H](O)[C@H](O[C@@H]4O[C@H](CO)[C@H](O)[C@H](O[C@]5(C(=O)O)C[C@H](O)[C@@H](NC(C)=O)[C@H]([C@H](O)[C@H](O)CO)O5)[C@H]4O)[C@H]3NC(C)=O)[C@H](O[C@]3(C(=O)O)C[C@H](O)[C@@H](NC(C)=O)[C@H]([C@H](O)[C@H](O)CO)O3)[C@H]2O)[C@H](O)[C@H]1O)[C@H](O)/C=C/CCCCCCCCCCCCC
- CMP-N-acetyl-beta-neuraminate (MNXM1103953; chebi:57812), C20H29N4O16P, charge -2, SMILES CC(=O)N[C@H]1[C@H]([C@H](O)[C@H](O)CO)O[C@](OP(=O)([O-])OC[C@H]2O[C@@H](N3C=CC(N)=NC3=O)[C@H](O)[C@@H]2O)(C(=O)[O-])C[C@@H]1O
- D-Galactosyl-N-acetyl-D-galactosaminyl-(N-acetylneuraminyl)-D-galactosyl-D-glucosylceramide (MNXM1105923; keggC:C04911), C56H96N3O31*, charge 0, SMILES [*]C(=O)N[C@@H](CO[C@@H]1O[C@H](CO)[C@@H](O[C@@H]2O[C@H](CO)[C@H](O[C@@H]3O[C@H](CO)[C@H](O)[C@H](O[C@@H]4O[C@H](CO)[C@H](O)[C@H](O)[C@H]4O)[C@H]3NC(C)=O)[C@H](O[C@]3(C(=O)O)C[C@H](O)[C@@H](NC(C)=O)[C@H]([C@H](O)[C@H](O)CO)O3)[C@H]2O)[C@H](O)[C@H]1O)[C@H](O)/C=C/CCCCCCCCCCCCC
EC numbers: 2.4.3.2 (beta-D-galactosyl-(1->3)-N-acetyl-beta-D-galactosaminide alpha-2,3-sialyltransferase)

The same reaction in each source database:
- KEGG R04648 (CMP-N-acetylneuraminate:D-galactosyl-N-acetyl-D-galactosaminyl-(N-acetylneuraminyl)-D-galactosyl-D-glucosylceramide N-acetylneuraminyltransferase): CMP-N-acetylneuraminate + D-Galactosyl-N-acetyl-D-galactosaminyl-(N-acetylneuraminyl)-D-galactosyl-D-glucosylceramide <=> CMP + N-Acetylneuraminyl-D-galactosyl-N-acetyl-D-galactosaminyl-(N-acetylneuraminyl)-D-galactosyl-D-glucosylceramide
